A compound

Properties:
- Formula: C6H8O7
- Exact mass: 192.0270
- Mol weight: 192.12

Reactions:
- this compound <=> 2,5-Dioxopentanoate + H2O + CO2 (R02279, EC 4.2.1.41)
- D-Glucarate <=> this compound + H2O (R02752, EC 4.2.1.40)
- this compound <=> Pyruvate + 2-Hydroxy-3-oxopropanoate (R02754, EC 4.1.2.20)
- D-Galactarate <=> this compound + H2O (R05608, EC 4.2.1.42)
- D-Galactaro-1,4-lactone <=> this compound (R10847, EC 5.5.1.27)
- L-Altarate <=> this compound + H2O (R11075, EC 4.2.1.156)
- D-Glucaro-1,4-lactone <=> this compound (R11083, EC 5.5.1.27)

Pathways:
- Ascorbate and aldarate metabolism (map00053)
- Metabolic pathways (map01100)

Name of this compound: 5-Dehydro-4-deoxy-D-glucarate
KEGG compound C00679
Also called: (2R,3S)-2,3-Dihydroxy-5-oxohexanedioate

Cross-references:
- PubChem: 3948
- ChEBI: 16369 42819
- PDB-CCD: GLR[PDBj]
- J-GLOBAL: J913.057H
